EIF2B4
Organism: Homo sapiens
Identifier: Q9UI10
Protein name: Translation initiation factor eIF2B subunit delta

Regulation collected from pathway and interaction resources:
1. EIF2B1 (Translation initiation factor eIF2B subunit alpha) activates EIF2B4 [HINT, Wang; PMID 29599213, 29599245, 31048491, 31048492, 33220178, 33688831, 33961781, 34103529, 34876554, 34876589, 35416150, 37945896]
2. EIF2B5 (Translation initiation factor eIF2B subunit epsilon) activates EIF2B4 [HINT, Wang; PMID 10858531, 29599213, 31048491, 31048492, 33220178, 33688831, 33961781, 34103529, 34876554, 34876589, 35416150, 37945896]
3. EIF2S1 (Eukaryotic translation initiation factor 2 subunit 1) inhibits EIF2B4 [HINT, HPRD, KEGG-MEDICUS; PMID 31048491, 31048492, 33220178, 34876589, 16288713, 8887689]
4. GSK3B (Glycogen synthase kinase-3 beta) inhibits EIF2B4 [SIGNOR; PMID 21798082]
5. E2F4 (Transcription factor E2F4) regulates transcription of EIF2B4 [HTRIdb; PMID 17531812]

Intercellular roles and location: intracellular